Curated chemical-gene interactions, Comparative Toxicogenomics Database
Organism: Macaca mulatta

The compound results in increased expression of protein:
- CYP11B1, CYP11B2, CYP21A2 (PMID 9832454)

Compound: Metyrapone (MeSH D008797)
